Caption: Infection impact on larval physiology was investigated through immunity (1), cellular stress (2), energetic metabolism (3) and lipid metabolism (4) using physiological, enzymatic, biochemical and molecular analysis. Results suggest that bacterial infection induce the activation of the immune response (non-self recognition (1a), NF-κB signaling pathway (1b), haematopoiesis (1d), synthesis of inhibitor of metalloproteinase, antimicrobial peptide (1c) and phagocytosis (1e) allowing the destruction of pathogenic bacteria. The production of reactive oxygen species (ROS) during the phagocytosis process was managed by antioxidant defenses (2a) and cytoprotective proteins (2b). Infection affects the feeding activity (3a) which change the energy status of larvae (decline of metabolic rate (3b), energy reserve consumption (3c), β-oxidation activation (3d) and lower lipids storage (3e)). Besides metabolic changes, fatty acid remodeling in polar lipids (4a) is associated to pathogen exposure, as suggested by changes in phosphatidylinositol and lysophosphatidylcholine composition, non-methylene–interrupted fatty acids accumulation, lower content of major C20 polyunsaturated fatty acids and activation of desaturases. Finally, infection induces the activation of phospholipase and lipoxygenase (4b) probably through NF-κB regulation (4c) to initiate eicosanoïdes and lysophosphatidic acid (LPA) pathways. See discussion for details.
Paper: Integrative Study of Physiological Changes Associated with Bacterial Infection in Pacific Oyster Larvae. Bertrand Genard, et al. PLoS One. 2013;8(5):e64534. PMC3660371, F4
Pathway figure: Integrative Study of Physiological Changes Associated with Bacterial Infection in Pacific Oyster Larvae
